Organism: Bos taurus
Type: enzyme
General function: Translation, ribosomal structure and biogenesis
Specific function: Mitochondrial polymerase processivity subunit. Stimulates the polymerase and exonuclease activities, and increases the processivity of the enzyme. Binds to ss-DNA (By similarity).

## Associated metabolites
Pyrophosphate

Protein: DNA polymerase subunit gamma-2, mitochondrial (gene POLG2, UniProt Q0VC30, BMDBP01121)